Dasatinib-resistant KIT mutants

Organism: Homo sapiens
Source: Reactome R-HSA-9669914

Dasatinib is a type II tyrosine kinase inhibitor that is active against KIT receptors with mutations in the juxtamembrane and activation loop domains, but shows only partial activity against KIT receptors with mutations at residue V654 (Schittenhelm et al, 2006; Serrano et al, 2019).
References, PMID: 30792533, 16397263

Parent pathway: Drug resistance of KIT mutants

Steps:

(1) Dasatinib-resistant KIT mutants do not bind dasatinib
Failed reaction: it does not take place, and no products form. Normal inputs: dasatinib [cytosol] + dasatinib resistant KIT mutants [plasma membrane]
KIT receptors bearing mutations in the ATP-binding pocket are resistant to treatment with dasatinib (Schittenhelm et al, 2006; Serrano et al, 2019).
Where:
  dasatinib = dasatinib [Guide to Pharmacology:5678]
  dasatinib resistant KIT mutants = any of c-KIT {L-valine 654 mutated}
References, PMID: 30792533, 16397263

Participating genes (1): KIT